Type: antibody

Targets:
CD70 (antibody, binding; pKd 9.2; human)
CD70 (antibody, binding; pKd 9.4; human)

Ligand: balertatug